IMPDH2 (Homo sapiens): relations recorded in PhosphoSitePlus

IMPDH2 has its phosphorylation controlled by CDK2 [PMID 18669648, 18847512, 19276368, 19413330, 19651622, 20068231 and 17 more].